Caption: Illustration of Al tolerance mechanisms in plants through bio-exclusion during stress. The plant’s response to Al stress includes the formation of Al–organic acid (* oxaloacetate and * citrate as predominat residues) complexes, leading to increased alkalization of the root surface. This process involves the induction of Al-malate transporters (* ALMT), activation of proton ATPases, and alterations in cell wall polysaccharide composition. These adaptations aim to minimize Al accumulation within cells, thereby mitigating oxidative damages through enhanced antioxidation pathways
Paper: Exploring Aluminum Tolerance Mechanisms in Plants with Reference to Rice and Arabidopsis: A Comprehensive Review of Genetic, Metabolic, and Physiological Adaptations in Acidic Soils. Nilakshi Chakraborty, et al. Plants (Basel). 2024 Jul;13(13). PMC11243567, F4
Pathway figure: Illustration of Al tolerance mechanisms in plants through bio-exclusion during stress
